Possible Homo sapiens genes, matched automatically to the figure's text: ARHGEF2, SLC2A4RG, BCL2, CHMP2A, XK, NLRP1, MIXL1, CASP1, CASP2, CASP4, CASP5, CASP6, CASP8, CASP9, CASP10, CASP12, CASP14, CASP3, CASP7, PARP1, COL11A2, PARP2, PARP3, PARP4, PARP6, PARP8, PARP9, PARP10, PARP11, PARP12, PARP14, PARP15, PARP16, TNKS, TNKS2, TIPARP

Caption: Schematic representation of the signaling pathway responsible for GEF-mediated apoptosis of melanoma cells
Paper: Gintonin-Enriched Panax ginseng Extract Induces Apoptosis in Human Melanoma Cells by Causing Cell Cycle Arrest and Activating Caspases. Su-Hyun Lee, et al. Foods. 2025 Feb;14(3). PMC11816885, F6
Pathway figure: Gintonin-Enriched Panax ginseng Extract Induces Apoptosis in Human Melanoma Cells by Causing Cell Cycle Arrest and Activating Caspases
